methylsalicylate degradation (MetaCyc pathway; reactions matched in BKMS-react)

1. 5-methylsalicylate + NADH + H+ + O2 = 1,2-dihydroxy-5-methylbenzene + CO2 + NAD+ + H2O
   enzyme: salicylate 1-monooxygenase (EC 1.14.13.1)
   note: natural substrates
   ids: MetaCyc RXN-10079; BRENDA BS257949
2. methyl 2-hydroxybenzoate + H2O = methanol + 2-hydroxybenzoate
   enzyme: no enzyme assigned; carboxylesterase (EC 3.1.1.1) [Homo sapiens CES1, CES2, CES3, CES5A, OVCA2; Mus musculus Ces1c, Ces1d, Ces1e, Ces1f, Ces1, Ces3a, Ces3b, Ces5a, Ovca2; Escherichia coli K-12 frsA; Arabidopsis thaliana CXE11, CXE12, CXE13, CXE16, CXE17, CXE18, CXE1, CXE20, CXE2, CXE3, CXE4, CXE5; Bacillus subtilis subsp. subtilis str. 168 est, nap, ybfK]; tannase (EC 3.1.1.20)
   note: natural substrates
   ids: MetaCyc RXNQT-4366; SABIO-RK 16069; BRENDA BS363916
3. 4-methylsalicylate + NADH + O2 = 1,2-dihydroxy-4-methylbenzene + CO2 + NAD+ + H2O
   enzyme: salicylate 1-monooxygenase (EC 1.14.13.1)
   note: natural substrates
   ids: KEGG R06939; MetaCyc RXN-10078; BRENDA BS375902
4. acibenzolar-S-methyl + H2O = acibenzolar + methanol
   enzyme: carboxylesterase (EC 3.1.1.1) [Homo sapiens CES1, CES2, CES3, CES5A, OVCA2; Mus musculus Ces1c, Ces1d, Ces1e, Ces1f, Ces1, Ces3a, Ces3b, Ces5a, Ovca2; Escherichia coli K-12 frsA; Arabidopsis thaliana CXE11, CXE12, CXE13, CXE16, CXE17, CXE18, CXE1, CXE20, CXE2, CXE3, CXE4, CXE5; Bacillus subtilis subsp. subtilis str. 168 est, nap, ybfK]
   note: natural substrates
   ids: MetaCyc RXN18C3-61
Gene names in square brackets are Swiss-Prot proteins with that EC number.